iACB23LX: Novel high-quality model of A. baumannii ATCC 17978 (BioModels MODEL2309120001): Galactose metabolism
Organism: Acinetobacter baumannii ATCC 17978
7 reactions and 4 genes.

1. Galactose-6-phosphate isomerase
   D-Galactose 6-phosphate <-> D-Tagatose 6-phosphate + 2 H+  (cytosol)

2. Galactitol-1-phosphate dehydrogenase, EC 1.1.1.251
   Galactitol 1-phosphate + NAD+ <-> H+ + NADH + D-Tagatose 6-phosphate  (cytosol)

3. Galactonate dehydratase, EC 4.2.1.140, 4.2.1.6
   D-Galactonate -> 2-Dehydro-3-deoxy-D-galactonate + H2O  (cytosol)

4. 2-dehydro-3-deoxygalactonokinase, EC 2.7.1.178, 2.7.1.58
   2-Dehydro-3-deoxy-D-galactonate + ATP -> 2-Dehydro-3-deoxy-D-galactonate 6-phosphate + ADP + H+  (cytosol)

5. 2-dehydro-3-deoxy-6-phosphogalactonate aldolase, EC 4.1.2.21, 4.1.2.55
   2-Dehydro-3-deoxy-D-galactonate 6-phosphate <-> Glyceraldehyde 3-phosphate + Pyruvate  (cytosol)

6. UTP-glucose-1-phosphate uridylyltransferase (irreversible), EC 2.7.7.64, 2.7.7.9
   D-Glucose 1-phosphate + H+ + UTP -> Diphosphate + UDPglucose  (cytosol)
   Genes: YP_001083159.1

7. UDPglucose 4-epimerase, EC 5.1.3.2
   UDPglucose <-> UDPgalactose  (cytosol)
   Genes: YP_001083162.1 or YP_001083747.1 or YP_001085016.1

Genes: YP_001083159.1, YP_001083162.1, YP_001083747.1, YP_001085016.1